bovienimide A biosynthetic gene cluster from Xenorhabdus bovienii SS-2004 (MIBiG BGC0002135)

Organism: Xenorhabdus bovienii SS-2004 (NCBI taxon 406818)
Biosynthetic class: NRPS, Type I (release by hydrolysis)
Locus: NC_013892.1, positions 2336399-2347906. Evidence linking the locus to the compound: Heterologous expression
Annotation: completeness complete, quality questionable.

Compounds
- bovienimide A: C29H56N6O5, 569.8115 Da; SMILES CCCCCCCCCCCCCC(N[C@H](CC(C)C)C(N[C@@H](C)C(N[C@H](CCCNC(N)=O)C(N)=O)=O)=O)=O; structure evidence: NMR; Mass spectrometry

Genes, in cluster order
- XBJ1_RS10015 (WP_012988806.1): non-ribosomal peptide synthetase. predicted role: biosynthetic; domain order Condensation_Starter - AMP-binding - PCP - Condensation_Dual - AMP-binding - PCP - Condensation_LCL - AMP-binding - PCP - Condensation_Dual - PCP; EC 6.2.1.26

References: PMID 34581573